Possible Homo sapiens genes, matched automatically to the figure's text: MTG1, ASGR1, ITLN1, ADRB1, GAST, GALNS, PAGR1, ADCY1, ADCY2, ADCY3, ADCY4, ADCY5, ADCY6, ADCY7, ADCY8, ADCY9, ADCY10, MALAT1, ATP8A2

Caption: Coexisting signaling pathways in the HL-1 cell plasma membrane. (A) Schematic of the M2R-GIRK channel signaling pathway in HL-1 cell membranes. (B) M2R, A1R, and β1AR pathways in HL-1 cell membranes. Both M2R and A1R activate GIRK by releasing free Gβγ and thus hyperpolarize the membrane, which slows heart rate. Gαs(GTP) generated by β1AR activates AC, which synthesizes cAMP. cAMP facilitates HCN channel opening, which depolarizes the membrane and increases heart rate
Paper: Higher-order transient structures and the principle of dynamic connectivity in membrane signaling. Yuxi Zhang, et al. Proc Natl Acad Sci U S A. 2024 Dec 31;122(1). PMC11725812, F1
Pathway figure: Coexisting signaling pathways in the HL-1 cell plasma membrane
